Menaquinone biosynthesis in Leuconostoc citreum (strain KM20)

Class: Quinol/quinone metabolism

Member: 2-succinyl-5-enolpyruvyl-6-hydroxy-3-cyclohexene-1-carboxylate synthase, gene menD (LCK_00952), UniProt B1MZ27, EC 2.2.1.9
  isochorismate + 2-oxoglutarate + H(+) = 5-enolpyruvoyl-6-hydroxy-2-succinyl-cyclohex-3-ene-1-carboxylate + CO2 [RHEA:25593]
  Cofactors: Mg(2+), Mn(2+), thiamine diphosphate
  Evidence for the pathway: by sequence model
